iCstrKCNa01FB23 (BioModels MODEL2304270005): Benzoxazinoid biosynthesis
Organism: Corynebacterium striatum
1 reaction and 2 genes.

reaction | equation | compartment | EC | gene rule | PMID
TRPS3: Tryptophan synthase (indoleglycerol phosphate) | C'-(3-Indolyl)-glycerol 3-phosphate => Glyceraldehyde 3-phosphate + Indole | cytosol | 4.2.1.20 | WP_086890491 or (WP_086890490 and WP_086890491) | -

Genes: WP_086890491, WP_086890490